Caption: Role of zinc in the pathway of net citrate production.
Paper: Role of zinc in the pathogenesis and treatment of prostate cancer: critical issues to resolve. LC Costello, et al. Prostate Cancer Prostatic Dis. ;7(2):111-117. PMC4464831, F1
Pathway figure: Role of zinc in the pathway of net citrate production
